A KEGG ortholog group

[Reactions catalysed]
L-Lysine <=> Cadaverine + CO2 (R00462)

[Pathways]
Biosynthesis of various siderophores (map00975)
Metabolic pathways (map01100)
Biosynthesis of secondary metabolites (map01110)

[Modules]
Deferoxamine biosynthesis, lysine => deferoxamine E/B (M01053)

[Functional classification]
Enzymes > 4. Lyases > 4.1  Carbon-carbon lyases > 4.1.1  Carboxy-lyases > 4.1.1.18  this ortholog

The ortholog described above: lysine decarboxylase
KEGG ortholog K28682
Symbol: desA, bibA
EC: 4.1.1.18

[Cross-references]
COG: COG0076

[References]
Barona-Gomez F et al. Identification of a cluster of genes that directs desferrioxamine biosynthesis in Streptomyces coelicolor M145. J Am Chem Soc 126:16282-3 (2004) doi:10.1021/ja045774k
Kadi N et al. A new family of ATP-dependent oligomerization-macrocyclization biocatalysts. Nat Chem Biol 3:652-6 (2007) doi:10.1038/nchembio.2007.23
Kadi N et al. Bisucaberin biosynthesis: an adenylating domain of the BibC multi-enzyme catalyzes cyclodimerization of N-hydroxy-N-succinylcadaverine. Chem Commun (Camb) 5119-21 (2008) doi:10.1039/b813029a
